Taz1p (UniProt N1NWI7) (part 14 of 35)

Organism: Saccharomyces cerevisiae S288C

Reactions:
2-MLCL(16:0/16:0/16:0/0:0) => CL(14:1(11Z)/14:1(11Z)/18:1(9Z)/24:1(9Z))
2-MLCL(16:0/16:0/16:0/0:0) => CL(14:1(11Z)/14:1(11Z)/18:1(9Z)/26:0)
2-MLCL(16:0/16:0/16:0/0:0) => CL(14:1(11Z)/14:1(11Z)/18:1(9Z)/26:1(11Z))
2-MLCL(16:0/16:0/16:0/0:0) => CL(14:1(11Z)/14:1(11Z)/18:1(9Z)/26:1(9Z))
2-MLCL(16:0/16:0/16:0/0:0) => CL(14:1(11Z)/14:1(11Z)/20:0/20:1(11Z))
2-MLCL(16:0/16:0/16:0/0:0) => CL(14:1(11Z)/14:1(11Z)/20:0/20:1(13Z))
2-MLCL(16:0/16:0/16:0/0:0) => CL(14:1(11Z)/14:1(11Z)/20:0/22:0)
2-MLCL(16:0/16:0/16:0/0:0) => CL(14:1(11Z)/14:1(11Z)/20:0/22:1(11Z))
2-MLCL(16:0/16:0/16:0/0:0) => CL(14:1(11Z)/14:1(11Z)/20:0/22:1(9Z))
2-MLCL(16:0/16:0/16:0/0:0) => CL(14:1(11Z)/14:1(11Z)/20:0/24:0)
2-MLCL(16:0/16:0/16:0/0:0) => CL(14:1(11Z)/14:1(11Z)/20:0/24:1(11Z))
2-MLCL(16:0/16:0/16:0/0:0) => CL(14:1(11Z)/14:1(11Z)/20:0/24:1(9Z))
2-MLCL(16:0/16:0/16:0/0:0) => CL(14:1(11Z)/14:1(11Z)/20:1(11Z)/22:0)
2-MLCL(16:0/16:0/16:0/0:0) => CL(14:1(11Z)/14:1(11Z)/20:1(11Z)/22:1(11Z))
2-MLCL(16:0/16:0/16:0/0:0) => CL(14:1(11Z)/14:1(11Z)/20:1(11Z)/22:1(9Z))
2-MLCL(16:0/16:0/16:0/0:0) => CL(14:1(11Z)/14:1(11Z)/20:1(11Z)/24:0)
2-MLCL(16:0/16:0/16:0/0:0) => CL(14:1(11Z)/14:1(11Z)/20:1(11Z)/24:1(11Z))
2-MLCL(16:0/16:0/16:0/0:0) => CL(14:1(11Z)/14:1(11Z)/20:1(11Z)/24:1(9Z))
2-MLCL(16:0/16:0/16:0/0:0) => CL(14:1(11Z)/14:1(11Z)/20:1(13Z)/22:0)
2-MLCL(16:0/16:0/16:0/0:0) => CL(14:1(11Z)/14:1(11Z)/20:1(13Z)/22:1(11Z))
2-MLCL(16:0/16:0/16:0/0:0) => CL(14:1(11Z)/14:1(11Z)/20:1(13Z)/22:1(9Z))
2-MLCL(16:0/16:0/16:0/0:0) => CL(14:1(11Z)/14:1(11Z)/20:1(13Z)/24:0)
2-MLCL(16:0/16:0/16:0/0:0) => CL(14:1(11Z)/14:1(11Z)/20:1(13Z)/24:1(11Z))
2-MLCL(16:0/16:0/16:0/0:0) => CL(14:1(11Z)/14:1(11Z)/20:1(13Z)/24:1(9Z))
2-MLCL(16:0/16:0/16:0/0:0) => CL(14:1(11Z)/14:1(11Z)/22:0/22:1(11Z))
2-MLCL(16:0/16:0/16:0/0:0) => CL(14:1(11Z)/14:1(11Z)/22:0/22:1(9Z))
2-MLCL(16:0/16:0/16:0/0:0) => CL(14:1(11Z)/14:1(9Z)/14:1(11Z)/18:0)
2-MLCL(16:0/16:0/16:0/0:0) => CL(14:1(11Z)/14:1(9Z)/14:1(11Z)/18:1(11Z))
2-MLCL(16:0/16:0/16:0/0:0) => CL(14:1(11Z)/14:1(9Z)/14:1(11Z)/18:1(9Z))
2-MLCL(16:0/16:0/16:0/0:0) => CL(14:1(11Z)/14:1(9Z)/14:1(11Z)/20:0)
2-MLCL(16:0/16:0/16:0/0:0) => CL(14:1(11Z)/14:1(9Z)/14:1(11Z)/20:1(11Z))
2-MLCL(16:0/16:0/16:0/0:0) => CL(14:1(11Z)/14:1(9Z)/14:1(11Z)/20:1(13Z))
2-MLCL(16:0/16:0/16:0/0:0) => CL(14:1(11Z)/14:1(9Z)/14:1(11Z)/22:0)
2-MLCL(16:0/16:0/16:0/0:0) => CL(14:1(11Z)/14:1(9Z)/14:1(11Z)/22:1(11Z))
2-MLCL(16:0/16:0/16:0/0:0) => CL(14:1(11Z)/14:1(9Z)/14:1(11Z)/22:1(9Z))
2-MLCL(16:0/16:0/16:0/0:0) => CL(14:1(11Z)/14:1(9Z)/14:1(11Z)/24:0)
2-MLCL(16:0/16:0/16:0/0:0) => CL(14:1(11Z)/14:1(9Z)/14:1(11Z)/24:1(11Z))
2-MLCL(16:0/16:0/16:0/0:0) => CL(14:1(11Z)/14:1(9Z)/14:1(11Z)/24:1(9Z))
2-MLCL(16:0/16:0/16:0/0:0) => CL(14:1(11Z)/14:1(9Z)/14:1(11Z)/26:0)
2-MLCL(16:0/16:0/16:0/0:0) => CL(14:1(11Z)/14:1(9Z)/14:1(11Z)/26:1(11Z))
2-MLCL(16:0/16:0/16:0/0:0) => CL(14:1(11Z)/14:1(9Z)/14:1(11Z)/26:1(9Z))
2-MLCL(16:0/16:0/16:0/0:0) => CL(14:1(11Z)/14:1(9Z)/14:1(11Z)/28:0)
2-MLCL(16:0/16:0/16:0/0:0) => CL(14:1(11Z)/14:1(9Z)/14:1(11Z)/28:1(11Z))
2-MLCL(16:0/16:0/16:0/0:0) => CL(14:1(11Z)/14:1(9Z)/14:1(11Z)/28:1(9Z))
2-MLCL(16:0/16:0/16:0/0:0) => CL(14:1(11Z)/14:1(9Z)/14:1(11Z)/30:0)
2-MLCL(14:1(9Z)/14:1(9Z)/18:0/0:0) => CL(14:1(11Z)/14:1(9Z)/14:1(9Z)/18:0)
2-MLCL(16:0/16:0/16:0/0:0) => CL(14:1(11Z)/14:1(9Z)/14:1(9Z)/18:1(11Z))
2-MLCL(16:0/16:0/16:0/0:0) => CL(14:1(11Z)/14:1(9Z)/14:1(9Z)/18:1(9Z))
2-MLCL(16:0/16:0/16:0/0:0) => CL(14:1(11Z)/14:1(9Z)/14:1(9Z)/20:0)
2-MLCL(16:0/16:0/16:0/0:0) => CL(14:1(11Z)/14:1(9Z)/14:1(9Z)/20:1(11Z))
2-MLCL(16:0/16:0/16:0/0:0) => CL(14:1(11Z)/14:1(9Z)/14:1(9Z)/20:1(13Z))
2-MLCL(16:0/16:0/16:0/0:0) => CL(14:1(11Z)/14:1(9Z)/14:1(9Z)/22:0)
2-MLCL(16:0/16:0/16:0/0:0) => CL(14:1(11Z)/14:1(9Z)/14:1(9Z)/22:1(11Z))
2-MLCL(16:0/16:0/16:0/0:0) => CL(14:1(11Z)/14:1(9Z)/14:1(9Z)/22:1(9Z))
2-MLCL(16:0/16:0/16:0/0:0) => CL(14:1(11Z)/14:1(9Z)/14:1(9Z)/24:0)
2-MLCL(16:0/16:0/16:0/0:0) => CL(14:1(11Z)/14:1(9Z)/14:1(9Z)/24:1(11Z))
2-MLCL(16:0/16:0/16:0/0:0) => CL(14:1(11Z)/14:1(9Z)/14:1(9Z)/24:1(9Z))
2-MLCL(16:0/16:0/16:0/0:0) => CL(14:1(11Z)/14:1(9Z)/14:1(9Z)/26:0)
2-MLCL(16:0/16:0/16:0/0:0) => CL(14:1(11Z)/14:1(9Z)/14:1(9Z)/26:1(11Z))
2-MLCL(16:0/16:0/16:0/0:0) => CL(14:1(11Z)/14:1(9Z)/14:1(9Z)/26:1(9Z))
2-MLCL(16:0/16:0/16:0/0:0) => CL(14:1(11Z)/14:1(9Z)/14:1(9Z)/28:0)
2-MLCL(16:0/16:0/16:0/0:0) => CL(14:1(11Z)/14:1(9Z)/14:1(9Z)/28:1(11Z))
2-MLCL(16:0/16:0/16:0/0:0) => CL(14:1(11Z)/14:1(9Z)/14:1(9Z)/28:1(9Z))
2-MLCL(16:0/16:0/16:0/0:0) => CL(14:1(11Z)/14:1(9Z)/14:1(9Z)/30:0)
2-MLCL(16:0/16:0/16:0/0:0) => CL(14:1(11Z)/14:1(9Z)/15:0/23:1(11Z))
2-MLCL(16:0/16:0/16:0/0:0) => CL(14:1(11Z)/14:1(9Z)/15:0/23:1(9Z))
2-MLCL(16:0/16:0/16:0/0:0) => CL(14:1(11Z)/14:1(9Z)/15:0/25:0)
2-MLCL(16:0/16:0/16:0/0:0) => CL(14:1(11Z)/14:1(9Z)/15:0/25:1(11Z))
2-MLCL(16:0/16:0/16:0/0:0) => CL(14:1(11Z)/14:1(9Z)/15:0/25:1(9Z))
2-MLCL(16:0/16:0/16:0/0:0) => CL(14:1(11Z)/14:1(9Z)/15:0/27:0)
2-MLCL(16:0/16:0/16:0/0:0) => CL(14:1(11Z)/14:1(9Z)/15:0/27:1(11Z))
2-MLCL(16:0/16:0/16:0/0:0) => CL(14:1(11Z)/14:1(9Z)/15:0/27:1(9Z))
2-MLCL(16:0/16:0/16:0/0:0) => CL(14:1(11Z)/14:1(9Z)/15:0/29:0)
2-MLCL(16:0/16:0/16:0/0:0) => CL(14:1(11Z)/14:1(9Z)/15:1(11Z)/23:1(11Z))
2-MLCL(16:0/16:0/16:0/0:0) => CL(14:1(11Z)/14:1(9Z)/15:1(11Z)/23:1(9Z))
2-MLCL(16:0/16:0/16:0/0:0) => CL(14:1(11Z)/14:1(9Z)/15:1(11Z)/25:0)
2-MLCL(16:0/16:0/16:0/0:0) => CL(14:1(11Z)/14:1(9Z)/15:1(11Z)/25:1(11Z))
2-MLCL(16:0/16:0/16:0/0:0) => CL(14:1(11Z)/14:1(9Z)/15:1(11Z)/25:1(9Z))
2-MLCL(16:0/16:0/16:0/0:0) => CL(14:1(11Z)/14:1(9Z)/15:1(11Z)/27:0)
2-MLCL(16:0/16:0/16:0/0:0) => CL(14:1(11Z)/14:1(9Z)/15:1(11Z)/27:1(11Z))
2-MLCL(16:0/16:0/16:0/0:0) => CL(14:1(11Z)/14:1(9Z)/15:1(11Z)/27:1(9Z))
2-MLCL(16:0/16:0/16:0/0:0) => CL(14:1(11Z)/14:1(9Z)/15:1(11Z)/29:0)
2-MLCL(16:0/16:0/16:0/0:0) => CL(14:1(11Z)/14:1(9Z)/15:1(9Z)/23:1(11Z))
2-MLCL(16:0/16:0/16:0/0:0) => CL(14:1(11Z)/14:1(9Z)/15:1(9Z)/23:1(9Z))
2-MLCL(16:0/16:0/16:0/0:0) => CL(14:1(11Z)/14:1(9Z)/15:1(9Z)/25:0)
2-MLCL(16:0/16:0/16:0/0:0) => CL(14:1(11Z)/14:1(9Z)/15:1(9Z)/25:1(11Z))
2-MLCL(16:0/16:0/16:0/0:0) => CL(14:1(11Z)/14:1(9Z)/15:1(9Z)/25:1(9Z))
2-MLCL(16:0/16:0/16:0/0:0) => CL(14:1(11Z)/14:1(9Z)/15:1(9Z)/27:0)
2-MLCL(16:0/16:0/16:0/0:0) => CL(14:1(11Z)/14:1(9Z)/15:1(9Z)/27:1(11Z))
2-MLCL(16:0/16:0/16:0/0:0) => CL(14:1(11Z)/14:1(9Z)/15:1(9Z)/27:1(9Z))
2-MLCL(16:0/16:0/16:0/0:0) => CL(14:1(11Z)/14:1(9Z)/15:1(9Z)/29:0)
2-MLCL(16:0/16:0/16:0/0:0) => CL(14:1(11Z)/14:1(9Z)/16:0/16:1(11Z))
2-MLCL(14:1(9Z)/16:0/16:1(9Z)/0:0) => CL(14:1(11Z)/14:1(9Z)/16:0/16:1(9Z))
2-MLCL(16:0/16:0/16:0/0:0) => CL(14:1(11Z)/14:1(9Z)/16:0/18:0)
2-MLCL(16:0/16:0/16:0/0:0) => CL(14:1(11Z)/14:1(9Z)/16:0/18:1(11Z))
2-MLCL(16:0/16:0/16:0/0:0) => CL(14:1(11Z)/14:1(9Z)/16:0/18:1(9Z))
2-MLCL(16:0/16:0/16:0/0:0) => CL(14:1(11Z)/14:1(9Z)/16:0/20:0)
2-MLCL(16:0/16:0/16:0/0:0) => CL(14:1(11Z)/14:1(9Z)/16:0/20:1(11Z))
2-MLCL(16:0/16:0/16:0/0:0) => CL(14:1(11Z)/14:1(9Z)/16:0/20:1(13Z))
2-MLCL(16:0/16:0/16:0/0:0) => CL(14:1(11Z)/14:1(9Z)/16:0/22:0)
2-MLCL(16:0/16:0/16:0/0:0) => CL(14:1(11Z)/14:1(9Z)/16:0/22:1(11Z))
2-MLCL(16:0/16:0/16:0/0:0) => CL(14:1(11Z)/14:1(9Z)/16:0/22:1(9Z))
2-MLCL(16:0/16:0/16:0/0:0) => CL(14:1(11Z)/14:1(9Z)/16:0/24:0)
2-MLCL(16:0/16:0/16:0/0:0) => CL(14:1(11Z)/14:1(9Z)/16:0/24:1(11Z))
2-MLCL(16:0/16:0/16:0/0:0) => CL(14:1(11Z)/14:1(9Z)/16:0/24:1(9Z))
2-MLCL(16:0/16:0/16:0/0:0) => CL(14:1(11Z)/14:1(9Z)/16:0/26:0)
2-MLCL(16:0/16:0/16:0/0:0) => CL(14:1(11Z)/14:1(9Z)/16:0/26:1(11Z))
2-MLCL(16:0/16:0/16:0/0:0) => CL(14:1(11Z)/14:1(9Z)/16:0/26:1(9Z))
2-MLCL(16:0/16:0/16:0/0:0) => CL(14:1(11Z)/14:1(9Z)/16:0/28:0)
2-MLCL(16:0/16:0/16:0/0:0) => CL(14:1(11Z)/14:1(9Z)/16:0/28:1(11Z))
2-MLCL(16:0/16:0/16:0/0:0) => CL(14:1(11Z)/14:1(9Z)/16:0/28:1(9Z))
2-MLCL(16:0/16:0/16:0/0:0) => CL(14:1(11Z)/14:1(9Z)/16:1(11Z)/18:0)
2-MLCL(16:0/16:0/16:0/0:0) => CL(14:1(11Z)/14:1(9Z)/16:1(11Z)/18:1(11Z))
2-MLCL(16:0/16:0/16:0/0:0) => CL(14:1(11Z)/14:1(9Z)/16:1(11Z)/18:1(9Z))
2-MLCL(16:0/16:0/16:0/0:0) => CL(14:1(11Z)/14:1(9Z)/16:1(11Z)/20:0)
2-MLCL(16:0/16:0/16:0/0:0) => CL(14:1(11Z)/14:1(9Z)/16:1(11Z)/20:1(11Z))
2-MLCL(16:0/16:0/16:0/0:0) => CL(14:1(11Z)/14:1(9Z)/16:1(11Z)/20:1(13Z))
2-MLCL(16:0/16:0/16:0/0:0) => CL(14:1(11Z)/14:1(9Z)/16:1(11Z)/22:0)
2-MLCL(16:0/16:0/16:0/0:0) => CL(14:1(11Z)/14:1(9Z)/16:1(11Z)/22:1(11Z))
2-MLCL(16:0/16:0/16:0/0:0) => CL(14:1(11Z)/14:1(9Z)/16:1(11Z)/22:1(9Z))
2-MLCL(16:0/16:0/16:0/0:0) => CL(14:1(11Z)/14:1(9Z)/16:1(11Z)/24:0)
2-MLCL(16:0/16:0/16:0/0:0) => CL(14:1(11Z)/14:1(9Z)/16:1(11Z)/24:1(11Z))
2-MLCL(16:0/16:0/16:0/0:0) => CL(14:1(11Z)/14:1(9Z)/16:1(11Z)/24:1(9Z))
2-MLCL(16:0/16:0/16:0/0:0) => CL(14:1(11Z)/14:1(9Z)/16:1(11Z)/26:0)
2-MLCL(16:0/16:0/16:0/0:0) => CL(14:1(11Z)/14:1(9Z)/16:1(11Z)/26:1(11Z))
2-MLCL(16:0/16:0/16:0/0:0) => CL(14:1(11Z)/14:1(9Z)/16:1(11Z)/26:1(9Z))
2-MLCL(16:0/16:0/16:0/0:0) => CL(14:1(11Z)/14:1(9Z)/16:1(11Z)/28:0)
2-MLCL(16:0/16:0/16:0/0:0) => CL(14:1(11Z)/14:1(9Z)/16:1(11Z)/28:1(11Z))
2-MLCL(16:0/16:0/16:0/0:0) => CL(14:1(11Z)/14:1(9Z)/16:1(11Z)/28:1(9Z))
2-MLCL(16:0/16:0/16:0/0:0) => CL(14:1(11Z)/14:1(9Z)/16:1(9Z)/18:0)
2-MLCL(16:0/16:0/16:0/0:0) => CL(14:1(11Z)/14:1(9Z)/16:1(9Z)/18:1(11Z))
2-MLCL(16:0/16:0/16:0/0:0) => CL(14:1(11Z)/14:1(9Z)/16:1(9Z)/18:1(9Z))
2-MLCL(16:0/16:0/16:0/0:0) => CL(14:1(11Z)/14:1(9Z)/16:1(9Z)/20:0)
2-MLCL(16:0/16:0/16:0/0:0) => CL(14:1(11Z)/14:1(9Z)/16:1(9Z)/20:1(11Z))
2-MLCL(16:0/16:0/16:0/0:0) => CL(14:1(11Z)/14:1(9Z)/16:1(9Z)/20:1(13Z))
2-MLCL(16:0/16:0/16:0/0:0) => CL(14:1(11Z)/14:1(9Z)/16:1(9Z)/22:0)
2-MLCL(16:0/16:0/16:0/0:0) => CL(14:1(11Z)/14:1(9Z)/16:1(9Z)/22:1(11Z))
2-MLCL(16:0/16:0/16:0/0:0) => CL(14:1(11Z)/14:1(9Z)/16:1(9Z)/22:1(9Z))
2-MLCL(16:0/16:0/16:0/0:0) => CL(14:1(11Z)/14:1(9Z)/16:1(9Z)/24:0)
2-MLCL(16:0/16:0/16:0/0:0) => CL(14:1(11Z)/14:1(9Z)/16:1(9Z)/24:1(11Z))
2-MLCL(16:0/16:0/16:0/0:0) => CL(14:1(11Z)/14:1(9Z)/16:1(9Z)/24:1(9Z))
2-MLCL(16:0/16:0/16:0/0:0) => CL(14:1(11Z)/14:1(9Z)/16:1(9Z)/26:0)
2-MLCL(16:0/16:0/16:0/0:0) => CL(14:1(11Z)/14:1(9Z)/16:1(9Z)/26:1(11Z))
2-MLCL(16:0/16:0/16:0/0:0) => CL(14:1(11Z)/14:1(9Z)/16:1(9Z)/26:1(9Z))
2-MLCL(16:0/16:0/16:0/0:0) => CL(14:1(11Z)/14:1(9Z)/16:1(9Z)/28:0)
2-MLCL(16:0/16:0/16:0/0:0) => CL(14:1(11Z)/14:1(9Z)/16:1(9Z)/28:1(11Z))
2-MLCL(16:0/16:0/16:0/0:0) => CL(14:1(11Z)/14:1(9Z)/16:1(9Z)/28:1(9Z))
2-MLCL(16:0/16:0/16:0/0:0) => CL(14:1(11Z)/14:1(9Z)/18:0/18:1(11Z))
2-MLCL(16:0/16:0/16:0/0:0) => CL(14:1(11Z)/14:1(9Z)/18:0/18:1(9Z))
2-MLCL(16:0/16:0/16:0/0:0) => CL(14:1(11Z)/14:1(9Z)/18:0/20:0)
2-MLCL(16:0/16:0/16:0/0:0) => CL(14:1(11Z)/14:1(9Z)/18:0/20:1(11Z))
2-MLCL(16:0/16:0/16:0/0:0) => CL(14:1(11Z)/14:1(9Z)/18:0/20:1(13Z))
2-MLCL(16:0/16:0/16:0/0:0) => CL(14:1(11Z)/14:1(9Z)/18:0/22:0)
2-MLCL(16:0/16:0/16:0/0:0) => CL(14:1(11Z)/14:1(9Z)/18:0/22:1(11Z))
2-MLCL(16:0/16:0/16:0/0:0) => CL(14:1(11Z)/14:1(9Z)/18:0/22:1(9Z))
2-MLCL(16:0/16:0/16:0/0:0) => CL(14:1(11Z)/14:1(9Z)/18:0/24:0)
2-MLCL(16:0/16:0/16:0/0:0) => CL(14:1(11Z)/14:1(9Z)/18:0/24:1(11Z))
2-MLCL(16:0/16:0/16:0/0:0) => CL(14:1(11Z)/14:1(9Z)/18:0/24:1(9Z))
2-MLCL(16:0/16:0/16:0/0:0) => CL(14:1(11Z)/14:1(9Z)/18:0/26:0)
2-MLCL(16:0/16:0/16:0/0:0) => CL(14:1(11Z)/14:1(9Z)/18:0/26:1(11Z))
2-MLCL(16:0/16:0/16:0/0:0) => CL(14:1(11Z)/14:1(9Z)/18:0/26:1(9Z))
2-MLCL(16:0/16:0/16:0/0:0) => CL(14:1(11Z)/14:1(9Z)/18:1(11Z)/20:0)
2-MLCL(16:0/16:0/16:0/0:0) => CL(14:1(11Z)/14:1(9Z)/18:1(11Z)/20:1(11Z))
2-MLCL(16:0/16:0/16:0/0:0) => CL(14:1(11Z)/14:1(9Z)/18:1(11Z)/20:1(13Z))
2-MLCL(16:0/16:0/16:0/0:0) => CL(14:1(11Z)/14:1(9Z)/18:1(11Z)/22:0)
2-MLCL(16:0/16:0/16:0/0:0) => CL(14:1(11Z)/14:1(9Z)/18:1(11Z)/22:1(11Z))
2-MLCL(16:0/16:0/16:0/0:0) => CL(14:1(11Z)/14:1(9Z)/18:1(11Z)/22:1(9Z))
2-MLCL(16:0/16:0/16:0/0:0) => CL(14:1(11Z)/14:1(9Z)/18:1(11Z)/24:0)
2-MLCL(16:0/16:0/16:0/0:0) => CL(14:1(11Z)/14:1(9Z)/18:1(11Z)/24:1(11Z))
2-MLCL(16:0/16:0/16:0/0:0) => CL(14:1(11Z)/14:1(9Z)/18:1(11Z)/24:1(9Z))
2-MLCL(16:0/16:0/16:0/0:0) => CL(14:1(11Z)/14:1(9Z)/18:1(11Z)/26:0)
2-MLCL(16:0/16:0/16:0/0:0) => CL(14:1(11Z)/14:1(9Z)/18:1(11Z)/26:1(11Z))
2-MLCL(16:0/16:0/16:0/0:0) => CL(14:1(11Z)/14:1(9Z)/18:1(11Z)/26:1(9Z))
2-MLCL(16:0/16:0/16:0/0:0) => CL(14:1(11Z)/14:1(9Z)/18:1(9Z)/20:0)
2-MLCL(16:0/16:0/16:0/0:0) => CL(14:1(11Z)/14:1(9Z)/18:1(9Z)/20:1(11Z))
2-MLCL(16:0/16:0/16:0/0:0) => CL(14:1(11Z)/14:1(9Z)/18:1(9Z)/20:1(13Z))
2-MLCL(16:0/16:0/16:0/0:0) => CL(14:1(11Z)/14:1(9Z)/18:1(9Z)/22:0)
2-MLCL(16:0/16:0/16:0/0:0) => CL(14:1(11Z)/14:1(9Z)/18:1(9Z)/22:1(11Z))
2-MLCL(16:0/16:0/16:0/0:0) => CL(14:1(11Z)/14:1(9Z)/18:1(9Z)/22:1(9Z))
2-MLCL(16:0/16:0/16:0/0:0) => CL(14:1(11Z)/14:1(9Z)/18:1(9Z)/24:0)
2-MLCL(16:0/16:0/16:0/0:0) => CL(14:1(11Z)/14:1(9Z)/18:1(9Z)/24:1(11Z))
2-MLCL(16:0/16:0/16:0/0:0) => CL(14:1(11Z)/14:1(9Z)/18:1(9Z)/24:1(9Z))
2-MLCL(16:0/16:0/16:0/0:0) => CL(14:1(11Z)/14:1(9Z)/18:1(9Z)/26:0)
2-MLCL(16:0/16:0/16:0/0:0) => CL(14:1(11Z)/14:1(9Z)/18:1(9Z)/26:1(11Z))
2-MLCL(16:0/16:0/16:0/0:0) => CL(14:1(11Z)/14:1(9Z)/18:1(9Z)/26:1(9Z))
2-MLCL(16:0/16:0/16:0/0:0) => CL(14:1(11Z)/14:1(9Z)/20:0/20:1(11Z))
2-MLCL(16:0/16:0/16:0/0:0) => CL(14:1(11Z)/14:1(9Z)/20:0/20:1(13Z))
2-MLCL(16:0/16:0/16:0/0:0) => CL(14:1(11Z)/14:1(9Z)/20:0/22:0)
2-MLCL(16:0/16:0/16:0/0:0) => CL(14:1(11Z)/14:1(9Z)/20:0/22:1(11Z))
2-MLCL(16:0/16:0/16:0/0:0) => CL(14:1(11Z)/14:1(9Z)/20:0/22:1(9Z))
2-MLCL(16:0/16:0/16:0/0:0) => CL(14:1(11Z)/14:1(9Z)/20:0/24:0)
2-MLCL(16:0/16:0/16:0/0:0) => CL(14:1(11Z)/14:1(9Z)/20:0/24:1(11Z))
2-MLCL(16:0/16:0/16:0/0:0) => CL(14:1(11Z)/14:1(9Z)/20:0/24:1(9Z))
2-MLCL(16:0/16:0/16:0/0:0) => CL(14:1(11Z)/14:1(9Z)/20:1(11Z)/22:0)
2-MLCL(16:0/16:0/16:0/0:0) => CL(14:1(11Z)/14:1(9Z)/20:1(11Z)/22:1(11Z))
2-MLCL(16:0/16:0/16:0/0:0) => CL(14:1(11Z)/14:1(9Z)/20:1(11Z)/22:1(9Z))
2-MLCL(16:0/16:0/16:0/0:0) => CL(14:1(11Z)/14:1(9Z)/20:1(11Z)/24:0)
2-MLCL(16:0/16:0/16:0/0:0) => CL(14:1(11Z)/14:1(9Z)/20:1(11Z)/24:1(11Z))
2-MLCL(16:0/16:0/16:0/0:0) => CL(14:1(11Z)/14:1(9Z)/20:1(11Z)/24:1(9Z))
2-MLCL(16:0/16:0/16:0/0:0) => CL(14:1(11Z)/14:1(9Z)/20:1(13Z)/22:0)
2-MLCL(16:0/16:0/16:0/0:0) => CL(14:1(11Z)/14:1(9Z)/20:1(13Z)/22:1(11Z))
2-MLCL(16:0/16:0/16:0/0:0) => CL(14:1(11Z)/14:1(9Z)/20:1(13Z)/22:1(9Z))
2-MLCL(16:0/16:0/16:0/0:0) => CL(14:1(11Z)/14:1(9Z)/20:1(13Z)/24:0)
2-MLCL(16:0/16:0/16:0/0:0) => CL(14:1(11Z)/14:1(9Z)/20:1(13Z)/24:1(11Z))
2-MLCL(16:0/16:0/16:0/0:0) => CL(14:1(11Z)/14:1(9Z)/20:1(13Z)/24:1(9Z))
2-MLCL(16:0/16:0/16:0/0:0) => CL(14:1(11Z)/14:1(9Z)/22:0/22:1(11Z))
2-MLCL(16:0/16:0/16:0/0:0) => CL(14:1(11Z)/14:1(9Z)/22:0/22:1(9Z))
2-MLCL(15:0/15:0/16:0/0:0) => CL(14:1(11Z)/15:0/15:0/16:0)
2-MLCL(16:0/16:0/16:0/0:0) => CL(14:1(11Z)/15:0/15:0/16:1(11Z))
2-MLCL(15:0/15:0/16:1(9Z)/0:0) => CL(14:1(11Z)/15:0/15:0/16:1(9Z))
2-MLCL(15:0/15:0/18:0/0:0) => CL(14:1(11Z)/15:0/15:0/18:0)
2-MLCL(16:0/16:0/16:0/0:0) => CL(14:1(11Z)/15:0/15:0/18:1(11Z))
2-MLCL(16:0/16:0/16:0/0:0) => CL(14:1(11Z)/15:0/15:0/18:1(9Z))
2-MLCL(15:0/15:0/20:0/0:0) => CL(14:1(11Z)/15:0/15:0/20:0)
2-MLCL(16:0/16:0/16:0/0:0) => CL(14:1(11Z)/15:0/15:0/20:1(11Z))
2-MLCL(16:0/16:0/16:0/0:0) => CL(14:1(11Z)/15:0/15:0/20:1(13Z))
2-MLCL(15:0/15:0/22:0/0:0) => CL(14:1(11Z)/15:0/15:0/22:0)
2-MLCL(16:0/16:0/16:0/0:0) => CL(14:1(11Z)/15:0/15:0/22:1(11Z))
2-MLCL(16:0/16:0/16:0/0:0) => CL(14:1(11Z)/15:0/15:0/22:1(9Z))
2-MLCL(15:0/15:0/24:0/0:0) => CL(14:1(11Z)/15:0/15:0/24:0)
2-MLCL(16:0/16:0/16:0/0:0) => CL(14:1(11Z)/15:0/15:0/24:1(11Z))
2-MLCL(16:0/16:0/16:0/0:0) => CL(14:1(11Z)/15:0/15:0/24:1(9Z))
2-MLCL(15:0/15:0/26:0/0:0) => CL(14:1(11Z)/15:0/15:0/26:0)
2-MLCL(16:0/16:0/16:0/0:0) => CL(14:1(11Z)/15:0/15:0/26:1(11Z))
2-MLCL(16:0/16:0/16:0/0:0) => CL(14:1(11Z)/15:0/15:0/26:1(9Z))
2-MLCL(16:0/16:0/16:0/0:0) => CL(14:1(11Z)/15:0/15:0/28:0)
2-MLCL(16:0/16:0/16:0/0:0) => CL(14:1(11Z)/15:0/15:0/28:1(11Z))
2-MLCL(16:0/16:0/16:0/0:0) => CL(14:1(11Z)/15:0/15:0/28:1(9Z))
2-MLCL(16:0/16:0/16:0/0:0) => CL(14:1(11Z)/15:0/15:1(11Z)/16:0)
2-MLCL(16:0/16:0/16:0/0:0) => CL(14:1(11Z)/15:0/15:1(11Z)/16:1(11Z))
2-MLCL(16:0/16:0/16:0/0:0) => CL(14:1(11Z)/15:0/15:1(11Z)/16:1(9Z))
2-MLCL(16:0/16:0/16:0/0:0) => CL(14:1(11Z)/15:0/15:1(11Z)/18:0)
2-MLCL(16:0/16:0/16:0/0:0) => CL(14:1(11Z)/15:0/15:1(11Z)/18:1(11Z))
2-MLCL(16:0/16:0/16:0/0:0) => CL(14:1(11Z)/15:0/15:1(11Z)/18:1(9Z))
2-MLCL(16:0/16:0/16:0/0:0) => CL(14:1(11Z)/15:0/15:1(11Z)/20:0)
2-MLCL(16:0/16:0/16:0/0:0) => CL(14:1(11Z)/15:0/15:1(11Z)/20:1(11Z))
2-MLCL(16:0/16:0/16:0/0:0) => CL(14:1(11Z)/15:0/15:1(11Z)/20:1(13Z))
2-MLCL(16:0/16:0/16:0/0:0) => CL(14:1(11Z)/15:0/15:1(11Z)/22:0)
2-MLCL(16:0/16:0/16:0/0:0) => CL(14:1(11Z)/15:0/15:1(11Z)/22:1(11Z))
2-MLCL(16:0/16:0/16:0/0:0) => CL(14:1(11Z)/15:0/15:1(11Z)/22:1(9Z))
2-MLCL(16:0/16:0/16:0/0:0) => CL(14:1(11Z)/15:0/15:1(11Z)/24:0)
2-MLCL(16:0/16:0/16:0/0:0) => CL(14:1(11Z)/15:0/15:1(11Z)/24:1(11Z))
2-MLCL(16:0/16:0/16:0/0:0) => CL(14:1(11Z)/15:0/15:1(11Z)/24:1(9Z))
2-MLCL(16:0/16:0/16:0/0:0) => CL(14:1(11Z)/15:0/15:1(11Z)/26:0)
2-MLCL(16:0/16:0/16:0/0:0) => CL(14:1(11Z)/15:0/15:1(11Z)/26:1(11Z))
2-MLCL(16:0/16:0/16:0/0:0) => CL(14:1(11Z)/15:0/15:1(11Z)/26:1(9Z))
2-MLCL(16:0/16:0/16:0/0:0) => CL(14:1(11Z)/15:0/15:1(11Z)/28:0)
2-MLCL(16:0/16:0/16:0/0:0) => CL(14:1(11Z)/15:0/15:1(11Z)/28:1(11Z))
2-MLCL(16:0/16:0/16:0/0:0) => CL(14:1(11Z)/15:0/15:1(11Z)/28:1(9Z))
2-MLCL(15:0/15:1(9Z)/16:0/0:0) => CL(14:1(11Z)/15:0/15:1(9Z)/16:0)
2-MLCL(16:0/16:0/16:0/0:0) => CL(14:1(11Z)/15:0/15:1(9Z)/16:1(11Z))
2-MLCL(15:0/15:1(9Z)/16:1(9Z)/0:0) => CL(14:1(11Z)/15:0/15:1(9Z)/16:1(9Z))
2-MLCL(16:0/16:0/16:0/0:0) => CL(14:1(11Z)/15:0/15:1(9Z)/18:0)
2-MLCL(16:0/16:0/16:0/0:0) => CL(14:1(11Z)/15:0/15:1(9Z)/18:1(11Z))
2-MLCL(16:0/16:0/16:0/0:0) => CL(14:1(11Z)/15:0/15:1(9Z)/18:1(9Z))
2-MLCL(16:0/16:0/16:0/0:0) => CL(14:1(11Z)/15:0/15:1(9Z)/20:0)
2-MLCL(16:0/16:0/16:0/0:0) => CL(14:1(11Z)/15:0/15:1(9Z)/20:1(11Z))
2-MLCL(16:0/16:0/16:0/0:0) => CL(14:1(11Z)/15:0/15:1(9Z)/20:1(13Z))
2-MLCL(16:0/16:0/16:0/0:0) => CL(14:1(11Z)/15:0/15:1(9Z)/22:0)
2-MLCL(16:0/16:0/16:0/0:0) => CL(14:1(11Z)/15:0/15:1(9Z)/22:1(11Z))
2-MLCL(16:0/16:0/16:0/0:0) => CL(14:1(11Z)/15:0/15:1(9Z)/22:1(9Z))
2-MLCL(16:0/16:0/16:0/0:0) => CL(14:1(11Z)/15:0/15:1(9Z)/24:0)
2-MLCL(16:0/16:0/16:0/0:0) => CL(14:1(11Z)/15:0/15:1(9Z)/24:1(11Z))
2-MLCL(16:0/16:0/16:0/0:0) => CL(14:1(11Z)/15:0/15:1(9Z)/24:1(9Z))
2-MLCL(16:0/16:0/16:0/0:0) => CL(14:1(11Z)/15:0/15:1(9Z)/26:0)
2-MLCL(16:0/16:0/16:0/0:0) => CL(14:1(11Z)/15:0/15:1(9Z)/26:1(11Z))
2-MLCL(16:0/16:0/16:0/0:0) => CL(14:1(11Z)/15:0/15:1(9Z)/26:1(9Z))
2-MLCL(16:0/16:0/16:0/0:0) => CL(14:1(11Z)/15:0/15:1(9Z)/28:0)
2-MLCL(16:0/16:0/16:0/0:0) => CL(14:1(11Z)/15:0/15:1(9Z)/28:1(11Z))
2-MLCL(16:0/16:0/16:0/0:0) => CL(14:1(11Z)/15:0/15:1(9Z)/28:1(9Z))
2-MLCL(16:0/16:0/16:0/0:0) => CL(14:1(11Z)/15:0/16:0/23:1(11Z))
2-MLCL(16:0/16:0/16:0/0:0) => CL(14:1(11Z)/15:0/16:0/23:1(9Z))
2-MLCL(15:0/16:0/25:0/0:0) => CL(14:1(11Z)/15:0/16:0/25:0)
2-MLCL(16:0/16:0/16:0/0:0) => CL(14:1(11Z)/15:0/16:0/25:1(11Z))
2-MLCL(16:0/16:0/16:0/0:0) => CL(14:1(11Z)/15:0/16:0/25:1(9Z))
2-MLCL(16:0/16:0/16:0/0:0) => CL(14:1(11Z)/15:0/16:0/27:0)
2-MLCL(16:0/16:0/16:0/0:0) => CL(14:1(11Z)/15:0/16:0/27:1(11Z))
2-MLCL(16:0/16:0/16:0/0:0) => CL(14:1(11Z)/15:0/16:0/27:1(9Z))
2-MLCL(16:0/16:0/16:0/0:0) => CL(14:1(11Z)/15:0/16:1(11Z)/23:1(11Z))
2-MLCL(16:0/16:0/16:0/0:0) => CL(14:1(11Z)/15:0/16:1(11Z)/23:1(9Z))
2-MLCL(16:0/16:0/16:0/0:0) => CL(14:1(11Z)/15:0/16:1(11Z)/25:0)
2-MLCL(16:0/16:0/16:0/0:0) => CL(14:1(11Z)/15:0/16:1(11Z)/25:1(11Z))
2-MLCL(16:0/16:0/16:0/0:0) => CL(14:1(11Z)/15:0/16:1(11Z)/25:1(9Z))
2-MLCL(16:0/16:0/16:0/0:0) => CL(14:1(11Z)/15:0/16:1(11Z)/27:0)
2-MLCL(16:0/16:0/16:0/0:0) => CL(14:1(11Z)/15:0/16:1(11Z)/27:1(11Z))
2-MLCL(16:0/16:0/16:0/0:0) => CL(14:1(11Z)/15:0/16:1(11Z)/27:1(9Z))
2-MLCL(16:0/16:0/16:0/0:0) => CL(14:1(11Z)/15:0/16:1(9Z)/23:1(11Z))
2-MLCL(16:0/16:0/16:0/0:0) => CL(14:1(11Z)/15:0/16:1(9Z)/23:1(9Z))
2-MLCL(16:0/16:0/16:0/0:0) => CL(14:1(11Z)/15:0/16:1(9Z)/25:0)
2-MLCL(16:0/16:0/16:0/0:0) => CL(14:1(11Z)/15:0/16:1(9Z)/25:1(11Z))
2-MLCL(16:0/16:0/16:0/0:0) => CL(14:1(11Z)/15:0/16:1(9Z)/25:1(9Z))
2-MLCL(16:0/16:0/16:0/0:0) => CL(14:1(11Z)/15:0/16:1(9Z)/27:0)
2-MLCL(16:0/16:0/16:0/0:0) => CL(14:1(11Z)/15:0/16:1(9Z)/27:1(11Z))
2-MLCL(16:0/16:0/16:0/0:0) => CL(14:1(11Z)/15:0/16:1(9Z)/27:1(9Z))
2-MLCL(16:0/16:0/16:0/0:0) => CL(14:1(11Z)/15:0/18:0/23:1(11Z))
2-MLCL(16:0/16:0/16:0/0:0) => CL(14:1(11Z)/15:0/18:0/23:1(9Z))
2-MLCL(16:0/16:0/16:0/0:0) => CL(14:1(11Z)/15:0/18:0/25:0)
2-MLCL(16:0/16:0/16:0/0:0) => CL(14:1(11Z)/15:0/18:0/25:1(11Z))
2-MLCL(16:0/16:0/16:0/0:0) => CL(14:1(11Z)/15:0/18:0/25:1(9Z))
2-MLCL(16:0/16:0/16:0/0:0) => CL(14:1(11Z)/15:0/18:1(11Z)/23:1(11Z))
2-MLCL(16:0/16:0/16:0/0:0) => CL(14:1(11Z)/15:0/18:1(11Z)/23:1(9Z))
2-MLCL(16:0/16:0/16:0/0:0) => CL(14:1(11Z)/15:0/18:1(11Z)/25:0)
2-MLCL(16:0/16:0/16:0/0:0) => CL(14:1(11Z)/15:0/18:1(11Z)/25:1(11Z))
2-MLCL(16:0/16:0/16:0/0:0) => CL(14:1(11Z)/15:0/18:1(11Z)/25:1(9Z))
2-MLCL(16:0/16:0/16:0/0:0) => CL(14:1(11Z)/15:0/18:1(9Z)/23:1(11Z))
2-MLCL(16:0/16:0/16:0/0:0) => CL(14:1(11Z)/15:0/18:1(9Z)/23:1(9Z))
2-MLCL(16:0/16:0/16:0/0:0) => CL(14:1(11Z)/15:0/18:1(9Z)/25:0)
2-MLCL(16:0/16:0/16:0/0:0) => CL(14:1(11Z)/15:0/18:1(9Z)/25:1(11Z))
2-MLCL(16:0/16:0/16:0/0:0) => CL(14:1(11Z)/15:0/18:1(9Z)/25:1(9Z))
2-MLCL(16:0/16:0/16:0/0:0) => CL(14:1(11Z)/15:0/20:0/23:1(11Z))
2-MLCL(16:0/16:0/16:0/0:0) => CL(14:1(11Z)/15:0/20:0/23:1(9Z))
2-MLCL(16:0/16:0/16:0/0:0) => CL(14:1(11Z)/15:0/20:1(11Z)/23:1(11Z))
2-MLCL(16:0/16:0/16:0/0:0) => CL(14:1(11Z)/15:0/20:1(11Z)/23:1(9Z))
2-MLCL(16:0/16:0/16:0/0:0) => CL(14:1(11Z)/15:0/20:1(13Z)/23:1(11Z))
2-MLCL(16:0/16:0/16:0/0:0) => CL(14:1(11Z)/15:0/20:1(13Z)/23:1(9Z))
2-MLCL(16:0/16:0/16:0/0:0) => CL(14:1(11Z)/15:1(11Z)/15:1(11Z)/16:0)
2-MLCL(16:0/16:0/16:0/0:0) => CL(14:1(11Z)/15:1(11Z)/15:1(11Z)/16:1(11Z))
2-MLCL(16:0/16:0/16:0/0:0) => CL(14:1(11Z)/15:1(11Z)/15:1(11Z)/16:1(9Z))
2-MLCL(16:0/16:0/16:0/0:0) => CL(14:1(11Z)/15:1(11Z)/16:1(11Z)/25:1(11Z))
2-MLCL(16:0/16:0/16:0/0:0) => CL(14:1(11Z)/15:1(11Z)/16:1(11Z)/25:1(9Z))
2-MLCL(16:0/16:0/16:0/0:0) => CL(14:1(11Z)/15:1(11Z)/16:1(11Z)/27:0)
2-MLCL(16:0/16:0/16:0/0:0) => CL(14:1(11Z)/15:1(11Z)/16:1(11Z)/27:1(11Z))
2-MLCL(16:0/16:0/16:0/0:0) => CL(14:1(11Z)/15:1(11Z)/16:1(11Z)/27:1(9Z))
2-MLCL(16:0/16:0/16:0/0:0) => CL(14:1(11Z)/15:1(11Z)/16:1(9Z)/23:1(11Z))
2-MLCL(16:0/16:0/16:0/0:0) => CL(14:1(11Z)/15:1(11Z)/16:1(9Z)/23:1(9Z))
2-MLCL(16:0/16:0/16:0/0:0) => CL(14:1(11Z)/15:1(11Z)/16:1(9Z)/25:0)
2-MLCL(16:0/16:0/16:0/0:0) => CL(14:1(11Z)/15:1(11Z)/16:1(9Z)/25:1(11Z))
2-MLCL(16:0/16:0/16:0/0:0) => CL(14:1(11Z)/15:1(11Z)/16:1(9Z)/25:1(9Z))
2-MLCL(16:0/16:0/16:0/0:0) => CL(14:1(11Z)/15:1(11Z)/16:1(9Z)/27:0)
2-MLCL(16:0/16:0/16:0/0:0) => CL(14:1(11Z)/15:1(11Z)/16:1(9Z)/27:1(11Z))
2-MLCL(16:0/16:0/16:0/0:0) => CL(14:1(11Z)/15:1(11Z)/16:1(9Z)/27:1(9Z))
2-MLCL(16:0/16:0/16:0/0:0) => CL(14:1(11Z)/15:1(11Z)/18:0/23:1(11Z))
2-MLCL(16:0/16:0/16:0/0:0) => CL(14:1(11Z)/15:1(11Z)/18:0/23:1(9Z))
2-MLCL(16:0/16:0/16:0/0:0) => CL(14:1(11Z)/15:1(11Z)/18:0/25:0)
2-MLCL(16:0/16:0/16:0/0:0) => CL(14:1(11Z)/15:1(11Z)/18:0/25:1(11Z))
2-MLCL(16:0/16:0/16:0/0:0) => CL(14:1(11Z)/15:1(11Z)/18:0/25:1(9Z))
2-MLCL(16:0/16:0/16:0/0:0) => CL(14:1(11Z)/15:1(11Z)/18:1(11Z)/23:1(11Z))
2-MLCL(16:0/16:0/16:0/0:0) => CL(14:1(11Z)/15:1(11Z)/18:1(11Z)/23:1(9Z))
2-MLCL(16:0/16:0/16:0/0:0) => CL(14:1(11Z)/15:1(11Z)/18:1(11Z)/25:0)
2-MLCL(16:0/16:0/16:0/0:0) => CL(14:1(11Z)/15:1(11Z)/18:1(11Z)/25:1(11Z))
2-MLCL(16:0/16:0/16:0/0:0) => CL(14:1(11Z)/15:1(11Z)/18:1(11Z)/25:1(9Z))
2-MLCL(16:0/16:0/16:0/0:0) => CL(14:1(11Z)/15:1(11Z)/18:1(9Z)/23:1(11Z))
2-MLCL(16:0/16:0/16:0/0:0) => CL(14:1(11Z)/15:1(11Z)/18:1(9Z)/23:1(9Z))
2-MLCL(16:0/16:0/16:0/0:0) => CL(14:1(11Z)/15:1(11Z)/18:1(9Z)/25:0)
2-MLCL(16:0/16:0/16:0/0:0) => CL(14:1(11Z)/15:1(11Z)/18:1(9Z)/25:1(11Z))
2-MLCL(16:0/16:0/16:0/0:0) => CL(14:1(11Z)/15:1(11Z)/18:1(9Z)/25:1(9Z))
2-MLCL(16:0/16:0/16:0/0:0) => CL(14:1(11Z)/15:1(11Z)/20:0/23:1(11Z))
2-MLCL(16:0/16:0/16:0/0:0) => CL(14:1(11Z)/15:1(11Z)/20:0/23:1(9Z))
2-MLCL(16:0/16:0/16:0/0:0) => CL(14:1(11Z)/15:1(11Z)/20:1(11Z)/23:1(11Z))
2-MLCL(16:0/16:0/16:0/0:0) => CL(14:1(11Z)/15:1(11Z)/20:1(13Z)/23:1(11Z))
2-MLCL(16:0/16:0/16:0/0:0) => CL(14:1(11Z)/15:1(11Z)/20:1(13Z)/23:1(9Z))